MNXR120321: reaction in the MetaNetX namespace

Reaction: fusarinolate (MNXM149047) = Fusaric acid (MNXM54068)
Not balanced or not checked.

The same reaction in each source database:
- MetaCyc RXN-16719: fusarate => fusarinolate
- ModelSEED rxn45888: Fusaric acid = fusarinolate
